EC 3.1.3.52: [3-methyl-2-oxobutanoate dehydrogenase (2-methylpropanoyl-transferring)]-phosphatase

Reaction catalysed:
- O-phospho-L-seryl-[3-methyl-2-oxobutanoate dehydrogenase] + H2O = L-seryl-[3-methyl-2-oxobutanoate dehydrogenase] + phosphate
Other names: branched-chain oxo-acid dehydrogenase phosphatase
Comments:
- A mitochondrial enzyme associated with the 3-methyl-2-oxobutanoate dehydrogenase complex.
- Simultaneously dephosphorylates and activates EC 1.2.4.4, that has been inactivated by phosphorylation.
Class: Hydrolases (EC 3.-.-.-) > Acting on ester bonds (EC 3.1.-.-) > Phosphoric monoester hydrolases (EC 3.1.3.-)
Rhea reactions: O-phospho-L-seryl-[3-methyl-2-oxobutanoate dehydrogenase] + H2O = L-seryl-[3-methyl-2-oxobutanoate dehydrogenase] + phosphate (RHEA:77247)
Cofactors recorded on its proteins: Mn(2+) (5)
Pathways recorded on its proteins:
- Protein modification (5)

Swiss-Prot proteins (5 in 5 organisms):
- Bos taurus (Bovine): PPM1K (Q2PC20)
- Homo sapiens (Human): PPM1K (Q8N3J5)
- Mus musculus (Mouse): Ppm1k (Q8BXN7)
- Pongo abelii (Sumatran orangutan) (Pongo pygmaeus abelii): PPM1K (Q5R522)
- Rattus norvegicus (Rat): Ppm1k (A6K136)
